Automatic matches of the figure's words to Homo sapiens gene names (unchecked): ACE2, GAL, PPIA
Automatic matches of the figure's words to Mus musculus gene names (unchecked): Ace2, Gal, Caf, Ppia

Caption: The potential antiviral mechanisms of action for honey contain caffeic acid, CAPE, galangin, and chrysin against SARS-CoV-2. Through an endosomal pathway, SARS-CoV-2 enters the host cell upon binding its S protein to the cellular receptor ACE2. (A) The viral RNA is unveiled in the cytoplasm and the pp1a and pp1ab polyproteins cleaved by the proteases (3CLpro and PLpro) to form nonstructural proteins (nsps) as helicase (for viral RNA synthesis) and the RNA replicase–transcriptase complex (RTC), which includes RNA-dependent RNA polymerase (RdRp) (for virion assembly). RdRp is responsible for the replication of structural protein RNA. The nucleocapsids residing in the cytoplasm are assembled from genomic RNA, whereas the structural proteins S1, S2, E, and M are translated by ribosomes in the endoplasmic reticulum (ER), and then released for preparation of virion assembly. The structural proteins then fuse with virion assembly to virus assembling, which is then transported through the Golgi apparatus to be released via exocytosis. (B) When honey containing caffeic acid (Caf), CAPE, galangin (Gal), and chrysin (ChR) is being consumed, those compounds could enter the infected cells and inhibit 3CLpro. This inhibition is based on the chemical interactions of these compounds with 3CLpro amino acid residues; (1) Caf with GLN-189, HIE-164 through hydrogen (H) bonding, and with HIE-41 through π–π stacking interaction. (2) CAPE with THR-24 and THR-26 through H-bonding, and with HIE-41 through π–π interaction. (3) Chr with SER-46, THR-24 and THR-26 through H-bonding, and with HIE41 through π–π interaction. (4) Gal with SER-46 and THR-24 through H-bonding, and with HIE-41 through π–π interaction. As a result, the process of pp1a and pp1ab polyprotein cleavage will fail to form nsps and RdRp, which means that protein replication cannot be completed and finally, SARS-CoV-2 replication will be stopped.
Paper: Antiviral and Immunomodulatory Effects of Phytochemicals from Honey against COVID-19: Potential Mechanisms of Action and Future Directions. Mohammad A. I. Al-Hatamleh, et al. Molecules. 2020 Nov;25(21):0. PMC7672575, F7
Pathway figure: Potential antiviral mechanisms of action for honey contain caffeic acid, CAPE, galangin, and chrysin against SARS-CoV-2
